Organism: Bacillus cereus (strain B4264)

Member: Pyridoxal 5'-phosphate synthase subunit PdxS, gene pdxS (BCB4264_A0014), UniProt B7HII3, EC 4.3.3.6
  aldehydo-D-ribose 5-phosphate + D-glyceraldehyde 3-phosphate + L-glutamine = pyridoxal 5'-phosphate + L-glutamate + phosphate + 3 H2O + H(+) [RHEA:31507]
  Evidence for the pathway: by sequence model
Member: Pyridoxal 5'-phosphate synthase subunit PdxT, gene pdxT (BCB4264_A0015), UniProt B7HII4, EC 4.3.3.6, 3.5.1.2
  aldehydo-D-ribose 5-phosphate + D-glyceraldehyde 3-phosphate + L-glutamine = pyridoxal 5'-phosphate + L-glutamate + phosphate + 3 H2O + H(+) [RHEA:31507]
  L-glutamine + H2O = L-glutamate + NH4(+) [RHEA:15889]
  Evidence for the pathway: by sequence model

Pathway: pyridoxal 5'-phosphate biosynthesis (cofactor biosynthesis) in Bacillus cereus (strain B4264).
